Reaction: 4-methylpentanal (MNXM992) [side 1] = 4-methylpentanal (MNXM992) [side 2]
Mass and charge balanced. Transport between compartments.

The same reaction in each source database:
- BiGG: 4-Methylpentanal [extracellular] = 4-Methylpentanal [cytosol]
- BiGG: 4-Methylpentanal [mitochondrion] = 4-Methylpentanal [cytosol]
- BiGG: 4-Methylpentanal [endoplasmic reticulum] = 4-Methylpentanal [cytosol]
- BiGG: 4-Methylpentanal [model boundary] = 4-Methylpentanal [extracellular]
- VMH: 4-methylpentanal [cytosol] => 4-methylpentanal [extracellular]
- VMH: 4-methylpentanal [cytosol] => 4-methylpentanal [mitochondrion]
- VMH: 4-methylpentanal [cytosol] => 4-methylpentanal [endoplasmic reticulum]

Names: 4-methylpentanal transport; 4-methylpentanal transport (mitochondria); 4-methylpentanal transport (ER); 4-methylpentanal Exchange

Source identifiers: BiGG 4MPTNLte, BiGG 4MPTNLtm, BiGG 4MPTNLtr, BiGG EX_4mptnl_e, VMH 4MPTNLte, VMH 4MPTNLtm, VMH 4MPTNLtr
MetaNetX MNXR95036
